Organism: Plasmodium falciparum 3D7
Source: Malaria Parasite Metabolic Pathways (MPMP)

Roles in the map and the genes that fill them:
- ATPase: PF3D7_1011200 (bet1-like protein, putative)
- p24: PF3D7_0422100 (transmembrane emp24 domain-containing protein, putative); PF3D7_0526900 (transmembrane emp24 domain-containing protein, putative); PF3D7_1314500 (transmembrane emp24 domain-containing protein, putative); PF3D7_1333300 (transmembrane emp24 domain-containing protein, putative)
- PRELID: PF3D7_1324400 (PRELI domain-containing protein, putative)
- Sar1p-GDP: PF3D7_0416800 (small GTP-binding protein sar1)
- Sec12: PF3D7_1116400 (guanine nucleotide-exchange factor SEC12)
- Sec13p: PF3D7_1230700 (protein transport protein SEC13)
- Sec23p: PF3D7_0822600 (protein transport protein SEC23)
- Sec24p: PF3D7_0405100 (protein transport protein Sec24B, putative); PF3D7_1361100 (protein transport protein Sec24A)
- Sec31p: PF3D7_0214100 (protein transport protein SEC31)
- SNARE: PF3D7_0314100 (vesicle transport v-SNARE protein, putative); PF3D7_0320100 (protein transport protein SEC22); PF3D7_0910600 (SNARE protein); PF3D7_1242000 (sulfhydryl oxidase, putative); PF3D7_1303200 (SNARE protein, putative); PF3D7_1324700 (SNARE protein, putative); PF3D7_1448600 (SNARE protein, putative)
- YIF1: PF3D7_0820500 (protein transport protein YIF1, putative)

Pathway name: Classical COPII-mediated vesicular transport

Category: Physiology > Intracellular traffic
